Organism: Anopheles gambiae (African malaria mosquito)

Sub-pathway: L-kynurenine from L-tryptophan
Step 1 of 2: Tryptophan 2,3-dioxygenase, gene AGAP002721, UniProt O77457, EC 1.13.11.11
  L-tryptophan + O2 = N-formyl-L-kynurenine [RHEA:24536]
  Cofactors: heme
  Evidence for the pathway: by sequence model

Pathway: L-tryptophan degradation via kynurenine pathway (amino-acid degradation) in Anopheles gambiae (African malaria mosquito).
